Curated chemical-gene interactions, Comparative Toxicogenomics Database
Organism: organism not stated

The compound binds to protein:
- PPARG (PMID 25766885)
- SLC6A4 (PMID 20204739)

The compound results in increased activity of protein:
- HTR3A (PMID 32209479)

Interactions in context:
- AGT protein alternative form results in increased abundance of the compound (PMID 16771832)
- CYN 154806 inhibits the reaction [AGT protein alternative form results in increased abundance of the compound] (PMID 16771832)
- [Heme binds to APP protein] which results in increased oxidation of the compound (PMID 16492752)
- the compound binds to and results in increased activity of BMPR2 protein (PMID 20204739)
- CCL2 protein results in increased activity of the compound (PMID 11455205)
- sarpogrelate inhibits the reaction [CCL2 protein results in increased activity of the compound] (PMID 11455205)
- the compound results in increased activity of [HTR3A protein binds to CHRNA4 protein] (PMID 9736758)
- [N-(2-(4-(2-methoxyphenyl)-1-piperazinyl)ethyl)-N-(2-pyridinyl)cyclohexanecarboxamide results in decreased activity of HTR1A protein] inhibits the reaction [the compound results in decreased susceptibility to Pilocarpine] (PMID 15140183)
- the compound binds to and results in increased activity of HTR1B protein (PMID 20204739)
- Cocaine inhibits the reaction [the compound results in increased activity of HTR3A protein] (PMID 32209479)
- the compound binds to and results in increased activity of HTR3A protein (PMID 10026168)
- MAOA protein results in decreased amination of the compound (PMID 22023459)
- MAOA protein results in increased metabolism of the compound (PMID 18361446, 21405131)
- MAOA protein results in increased oxidation of the compound (PMID 21923198, 7430361)
- SLC22A2 protein results in increased transport of the compound (PMID 9812985)
- SST protein alternative form results in increased abundance of the compound (PMID 16771832)
- TPH1 protein results in increased chemical synthesis of the compound (PMID 20204739)
- [Xanthine co-treated with XDH protein] promotes the reaction [the compound binds to the compound] (PMID 192766)
- [Xanthine co-treated with XDH protein] results in increased secretion of the compound (PMID 192766)

Effects on cell and tissue processes:
- Cystamine inhibits the reaction [the compound results in increased artery smooth muscle contraction] (PMID 22307675)
- monodansylcadaverine inhibits the reaction [the compound results in increased artery smooth muscle contraction] (PMID 22307675)
- the compound results in increased artery smooth muscle contraction (PMID 22307675)
- sarpogrelate inhibits the reaction [the compound results in increased positive regulation of platelet aggregation], in Blood Platelets (PMID 24107419)
- the compound results in increased positive regulation of platelet aggregation, in Blood Platelets (PMID 24107419)
- 2-(2-amino-3-methoxyphenyl)-4H-1-benzopyran-4-one metabolite inhibits the reaction [CCL2 protein promotes the reaction [the compound results in increased positive regulation of vascular associated smooth muscle cell proliferation]], in Myocytes, Smooth Muscle, Cells, Cultured (PMID 11455205)
- AG 1879 metabolite inhibits the reaction [CCL2 protein promotes the reaction [the compound results in increased positive regulation of vascular associated smooth muscle cell proliferation]], in Myocytes, Smooth Muscle, Cells, Cultured (PMID 11455205)
- alpha-cyano-(3,4-dihydroxy)-N-benzylcinnamide metabolite inhibits the reaction [CCL2 protein promotes the reaction [the compound results in increased positive regulation of vascular associated smooth muscle cell proliferation]], in Myocytes, Smooth Muscle, Cells, Cultured (PMID 11455205)
- CCL2 protein promotes the reaction [the compound results in increased positive regulation of vascular associated smooth muscle cell proliferation], in Myocytes, Smooth Muscle, Cells, Cultured (PMID 11455205)
- Pertussis Toxin metabolite inhibits the reaction [CCL2 protein promotes the reaction [the compound results in increased positive regulation of vascular associated smooth muscle cell proliferation]], in Myocytes, Smooth Muscle, Cells, Cultured (PMID 11455205)
- Ro 31-8220 metabolite inhibits the reaction [CCL2 protein promotes the reaction [the compound results in increased positive regulation of vascular associated smooth muscle cell proliferation]], in Myocytes, Smooth Muscle, Cells, Cultured (PMID 11455205)
- sarpogrelate inhibits the reaction [CCL2 protein promotes the reaction [the compound results in increased positive regulation of vascular associated smooth muscle cell proliferation]], in Myocytes, Smooth Muscle, Cells, Cultured (PMID 11455205)
- sarpogrelate metabolite inhibits the reaction [CCL2 protein promotes the reaction [the compound results in increased positive regulation of vascular associated smooth muscle cell proliferation]], in Myocytes, Smooth Muscle, Cells, Cultured (PMID 11455205)
- the compound results in increased positive regulation of vascular associated smooth muscle cell proliferation, in Myocytes, Smooth Muscle, Cells, Cultured (PMID 11455205)
- the compound affects regulation of membrane potential, in Astrocytes (PMID 10781693)
- [NPY protein co-treated with the compound analog] results in increased vasoconstriction, in Mesenteric Arteries (PMID 10336522)

Compound: Serotonin (MeSH D012701)
